Phosphatidylethanolamine biosynthesis in Agrobacterium fabrum (strain C58 / ATCC 33970) (Agrobacterium tumefaciens (strain C58))

Class: Phospholipid metabolism

Sub-pathway: phosphatidylethanolamine from CDP-diacylglycerol
Step 2 of 2: Phosphatidylserine decarboxylase proenzyme, gene psd (Atu1063), UniProt Q8UGH4, EC 4.1.1.65
  a 1,2-diacyl-sn-glycero-3-phospho-L-serine + H(+) = a 1,2-diacyl-sn-glycero-3-phosphoethanolamine + CO2 [RHEA:20828]
  Cofactors: pyruvate
  Location: Cell membrane; Peripheral membrane protein
  Function: Catalyzes the formation of phosphatidylethanolamine (PtdEtn) from phosphatidylserine (PtdSer).
  Evidence for the pathway: by sequence model
